Pancreatic beta cells
Organism: Homo sapiens
Source: UniProt tissue, tissue

Members (5):
1. ELAVL4, FFAR1, KCNB1, NKX6-1, NR1H4